Relations of Homo sapiens HAPLN4 in Comparative Toxicogenomics Database, through Pathway Commons
Gene-to-gene relations here were derived automatically, often by joining two papers through a shared chemical. They need not mean that one gene acts on the other.

HAPLN4 has its expression controlled by NOG [PMID 27188386].
HAPLN4 is affected by Delta(9)-tetrahydrocannabinol [PMID 29691375]; N-nitrosodiethylamine [PMID 21527772]; Resveratrol [PMID 23557933]; atrazine [PMID 22378314]; belinostat [PMID 27188386]; benzo[a]pyrene [PMID 27901495]; cyclosporin A [PMID 20106945]; dorsomorphin [PMID 27188386]; entinostat [PMID 27188386]; phenylmercury acetate [PMID 26272509, 27188386]; propanal [PMID 26079696]; sodium arsenite [PMID 29301061]; sunitinib [PMID 31533062]; titanium dioxide [PMID 19695317]; triclosan [PMID 30510588]; valproic acid [PMID 23179753, 25979313, 29154799].